acvrl1 (ZFIN:ZDB-GENE-021003-1)
Organism: Danio rerio
Type: Gene Ontology causal activity model

Annotated activities:
- acvrl1 acts causally upstream of or within artery development [genetic interaction: PMID 23863480]
- acvrl1 acts causally upstream of or within artery morphogenesis [mutant phenotype: PMID 25969392]
- acvrl1 acts causally upstream of or within response to fluid shear stress [mutant phenotype: PMID 21389051]
- acvrl1 acts causally upstream of or within blood vessel diameter maintenance [mutant phenotype: PMID 21389051]
- acvrl1 acts causally upstream of or within blood vessel development [mutant phenotype: PMID 12050147]
- acvrl1 acts causally upstream of or within blood vessel endothelial cell migration [mutant phenotype: PMID 27287800]
- acvrl1 acts causally upstream of or within vasculature development [mutant phenotype: PMID 25052553]
- acvrl1 acts causally upstream of or within blood vessel morphogenesis [mutant phenotype: PMID 16556914]
- acvrl1 acts causally upstream of or within determination of ventral identity [direct assay: PMID 12050147]